Level of organisation: Cellular
Cell type: eukaryotic cell
Organ: organ
Component: process Proteostasis deficiencies (D057165), object protein (CHEBI:36080), action abnormal
Upstream events: Increase, Mitochondrial dysfunction; Oligomerisation of dihydrolipoamide acetyltransferase (DLAT), increased; Iron-sulfur cluster assembly, impaired; Elevated mitochondrial ROS and dysfunction
Downstream events: Degeneration of dopaminergic neurons of the nigrostriatal pathway; Increase, Cell injury/death; Cuproptosis, increased
Taxa (evidence): human (high), rat (high), mouse (moderate)
Life stages: All life stages (high)
Sex: Male (high), Female (high)

Name: Proteostasis, impaired
Key event 889, AOP-Wiki

Part of:
- Inhibition of the mitochondrial complex I of nigro-striatal neurons leads to parkinsonian motor deficits (AOP 3, as key event)
- Mitochondrial complex inhibition leading to liver injury (AOP 273, as key event)
- Increase of intracellular copper leading to cuproptosis via interference with energy metabolism (AOP 590, as key event)
- Redox cycling of a chemical by mitochondria leads to degeneration of nigrostriatal dopaminergic neurons (AOP 593, as key event)

How it works:
The concept of proteostasis refers to the homeostasis of proteins in space and time, i.e. the correct balance between protein synthesis, modification, transport and degradation. Disturbance of proteostasis results in pathological changes either by loss of function events (lack of a pivotal protein/protein function) or by a gain of undesired functions (aggregation of a protein leading to the formation of inclusions and new structures in cells and disturbing turnover of many unrelated proteins).
Proteostasis regulation is the main defence mechanism against toxic proteins, whose accumulation could greatly compromise normal cellular function and viability. Therefore, the chaperone and degradation systems assuring the removal of misfolded and aggregated proteins, as well as damaged, dysfunctional cellular organelles (e.g. defective mitochondria) play a key role in cellular homeostasis (Lee et al., 2012). The two major degradation systems are the ubiquitin–proteasome system (UPS) and the autophagy–lysosome pathway (ALP) (Korolchuk et al., 2010; Kroemer et al., 2010; Ravikumar et al., 2010). The UPS works through the attachment of multiple ubiquitin molecules to a protein substrate, followed by the subsequent degradation of the tagged polyubiquitinated protein by the proteasome (Ciechanover, 1998; Ciechanover and Brundin, 2003). A compromised function of the UPS leads to the accumulation of ubiquitylated proteins, such as α-synuclein (Ii et al. 1997; Spillantini et al. 1997; Sulzer and Zecca 2000). The accumulation of polyubiquitinated proteins, as a consequence of a dysfunctional proteasome activity, is observed in some pathologies, and experimental inhibition of the proteasome has been shown to trigger parkinsonian neurodegeneration (McNaught and Jenner 2001; Hardy et al., 2001).
ALP involves the engulfment of cytoplasmic materials into autophagosomes, which are degraded by lysosomal enzymes after fusion of autophagosomes with lysosomes (Kuma et al., 2004) or direct import of proteins into lysosomes (Cuervo, 2004; Mizushima et al., 2008). Autophagy also plays an essential role for the removal of damaged organelles, such as mitochondria. Both, excessive autophagy or reduced autophagic flux can compromise cell survival (Rothermel and Hill, 2007), and several genetic forms of PD are linked to the autophagy-related genes Pink1, Parkin or Uchl1. Autophagy enables cell survival during mitochondrial stress by clearing the damaged organelles (Lee et al., 2012).
One of the main aggregated proteins found to accumulate in nigrostriatal cells during Parkinson's disease is α-synuclein. Aggregation of α-synuclein can obstruct normal cellular transport, leading to impaired intracellular trafficking and/or trapping of cellular organelles in inappropriate locations, this resulting in synaptic and cell dysfunctions (Bartels et al., 2011) (Bellucci A., et al., 2012; Cookson MR., 2005; Games D., et al., 2013; Hunn BH., et al., 2015). Importantly, accumulation of α-synuclein affects mitochondrial trafficking. The polarity and correct function of different types of cells depend on an efficient transport of mitochondria to areas of high energy consumption (Sheng, 2014). Therefore, the correct distribution of mitochondria to various parts of a cell is essential to preserve cell function (Schwarz, 2013; Zhu et al., 2012).

How it is measured or detected:
1. Evaluation of UPS function. General turnover assays: quantitative evaluation can be based on the detection of increased ubiquitin or ubiquinated proteins, as well as proteasomal subunits, either by immunocyto/histochemistry or by western blotting (Rideout et al., 2001; Ortega and Lucas, 2014). UPS activity can be continuously monitored by quantitating (by mean of flow cytometry or microscopy) the level of e.g. EGFP-degron fusion proteins (green fluorescent protein) that are selectively degraded by the proteasome (Bence et al., 2001).
Proteasome activity assay. Various fluorogenic substrates (e.g., Suc-Leu-Leu-Val-Tyr-AMC for the chymotrypsin-like activity) can be used for the determination of proteasomal activity in in vivo or in vitro applications. These substrates may be applied to tissue or cell homogenates, but specific measurements require partial purification of the proteasome (Kisselev and Goldberg, 2005).
Detection of α-synuclein (AS) aggregates. The most common methods to detect AS aggregates use immunostaining for AS (in cells or in tissues). In cell culture, AS may also be epitope-tagged or coupled to GFP to allow an indirect detection. The detection of small, not microscopically-visible AS aggregates is indicative of protease-resistance. Tissue slices may be exposed to proteases before immunostaining for AS. Alternatively, small or large aggregates may be biochemically enriched by differential centrifugation and proteolytic treatment, and then analyzed, e.g., by western blot, mass spectrometry or ELISA-like immunoquantification.
2. Evaluation of ALP function.
Quantification of lysosomes or autophagosomes. Disturbances of ALP often result in counter-regulations that can be visualized by staining of lysosomes or parts of the autophagy system. Several weakly basic dyes can be used to stain acidic organelles (lysosomes) in live cells. For example, the dye LysoTracker Red stains lysosomes and can be used to monitor autophagy (Klionsky et al., 2007; Klionsky et al., 2008). The autofluorescent drug monodansylcadaverine (MDC) has also been used as autophago-lysosome marker (Munafó and Colombo, 2002). A convenient way to stain lysosomes in tissue or fixed cells is the use of antibodies against the Lysosomal-Associated Membrane Protein 1 (LAMP-1) (Rajapakshe et al., 2015) or against cathepsins (Foghsgaard et al., 2001). For qualitative or semiquantitative estimates of lysosomes and related organelles, transmission electron microscopy has been frequently used (Barth et al., 2010).
Monitoring of autophagy-related molecules. The amount and the localization of autophagy-related proteins can change during disturbance of the ALP. Especially in cell culture, but also in transgenic mice, various techniques have been used to monitor autophagy by mean of fluorescence-tags or other substrates, e.g., ATG, autophagy-related protein or autophagy substrates, to monitor their fate in cells and thus provide information on disturbed ALP, or the over-expression of GFP–LC3, in which GFP (green fluorescent protein) is expressed as a fusion protein at the amino terminus of LC3 (microtubule-associated protein 1A/1B-light chain 3), which is the a mammalian homologue of S. cerevisiae ATG8 (Kadowaki and Karim, 2009).
Monitoring autophagic flux. The lysosomal degradation of the autophagic cargo constitutes the autophagic flux, which can be measured by assessing the rate of turnover of long-lived proteins that are normally turned over by autophagy (Bauvy et al., 2009). This is performed by labelling intracellular proteins with either [14C]-leucine or [14C]-valine, followed by a long culture period in standard medium. The release of radioactive leucin or valin into the culture medium corresponds to the protein degradation rate in cells, and it may be measured by liquid scintillation counting.
Monitoring the conversion of LC3-I to LC3-II. The progression of autophagy (autophagic flux) can be studied by the conversion of LC3-I into LC3-II (i.e. a post-translational modification specific for autophagy) by mean of Western blot analysis. The amount of LC3-II correlates with the number of autophagosomes. Conversion of LC3 can be used to examine autophagic activity in the presence or absence of lysosomal activity (Klionsky et al., 2007; Klionsky et al., 2008). The technology can also be used in vivo, e.g. by the use of transgenic mice that overexpress GFP–LC3 (Kuma et al., 2004).
3. Evaluation of intracellular transport of mitochondria and other organelles.
A range of technologies has been used to visualize mitochondrial dynamics in live cells (Jakobs, 2006; Grafstein and Forman, 1980). They usually employ a combination of mitochondrial labelling with fluorescent dyes (e.g. DiOC6 (3, 3′-Dihexyloxacarbocyanine iodide), JC-1 (5,5′,6,6′-Tetrachloro-1,1′,3,3′ tetraethylbenzimida-zolylcarbo-cyanine iodide), MitoTracker, MitoFluor probes, etc.), followed by video- or confocal microscopy for live cell imaging (Schwarz, 2013; Pool et al., 2006). Most frequently, mitochondrial mobility is observed along neurites, and measurable endpoints may be mitochondrial speed and direction with regard to the cell soma (Schildknecht et al. 2013). Additionally, also mitochondrial fusion and fission have been monitored by such methods (Exner et al., 2012). The transport of other organelles along neurites may be monitored using similar methods, and the microtubule structures that serve as transport scaffold may be co-stained.

Taxonomic applicability:
The ubiquitin proteasome system is highly conserved in eukaryotes, from yeast to human. Ubiquitin is a small (8.5 kDa) regulatory protein that has been found in almost all tissues of eukaryotic organisms. For instance, drosophila has been used as PD model to study the role of ubiquitin in α-synuclein induced-toxicity (Lee et al., 2009). Human and yeast ubiquitin share 96% sequence identity. Neither ubiquitin nor the ubiquitination machinery are known to exist in prokaryotes. Autophagy is ubiquitous in eukaryotic cells and is the major mechanism involved in the clearance of oxidatively or otherwise damaged/worn-out macromolecules and organelles (Esteves et al., 2011). Due to the high degree of conservation, most of the knowledge on autophagy proteins in vertebrates is derived from studies in yeast (Klionsky et al., 2007). Autophagy is seen in all eukaryotic systems, including fungi, plants, slime mold, nematodes, fruit flies and insects, rodents (i.e., laboratory mice and rats), and humans. It is a fundamental and phylogenetically conserved self-degradation process that is characterized by the formation of double-layered vesicles (autophagosomes) around intracellular cargo for delivery to lysosomes and proteolytic degradation.

References:
Barth S., Danielle Glick, and Kay F Macleod, Autophagy: assays and artifacts. J Pathol. 2010 Jun; 221(2): 117–124.
Bartels T, Choi JG, Selkoe DJ (Sep 2011). "α-Synuclein occurs physiologically as a helically folded tetramer that resists aggregation". Nature 477 (7362): 107–10.
Bauvy C, Meijer AJ, Codogno P. Assaying of autophagic protein degradation. Methods Enzymol. 2009;452:47–61.
Bellucci A., M. Zaltieri, L. Navarria, J. Grigoletto, C. Missale, and P. Spano, “From α-synuclein to synaptic dysfunctions: new insights into the pathophysiology of Parkinson’s disease,” Brain Research, vol. 1476, pp. 183–202, 2012.
Bence NF, Sampat RM, Kopito RR. Impairment of the ubiquitin–proteasome system by protein aggregation. Science 2001;292:1552–5.
Ciechanover A. (1998) The ubiquitin-proteasome pathway: on protein death and cell life. EMBO J. 17, 7151±7160.
Ciechanover A., and Brundin P., 2003, The Ubiquitin Proteasome System in Neurodegenerative Diseases: Sometimes the Chicken, Sometimes the Egg. Neuron, 427–446
Cookson MR., “The biochemistry of Parkinson’s disease,” Annual Review of Biochemistry, vol. 74, pp. 29–52, 2005.
Cuervo A.M., “Autophagy: many paths to the same end,” Molecular and Cellular Biochemistry, vol. 263, no. 1, pp. 55–72, 2004.
Exner N, Lutz AK, Haass C, Winklhofer KF. Mitochondrial dysfunction in Parkinson's disease: molecular mechanisms and pathophysiological consequences. EMBO J. 2012 Jun 26;31(14):3038-62.
Esteves AR, Arduíno DM, Silva DF, Oliveira CR, Cardoso SM. 2011. Mitochondrial Dysfunction: The Road to Alpha-Synuclein Oligomerization in PD. Parkinsons Dis. 2011:693761.
Foghsgaard L, Wissing D, Mauch D, Lademann U, Bastholm L, Boes M, Elling F, Leist M, Jäättelä M. Cathepsin B acts as a dominant execution protease in tumor cell apoptosis induced by tumor necrosis factor. J Cell Biol. 2001 May 28;153(5):999-1010.
Games D., P. Seubert, E. Rockenstein et al., “Axonopathy in an α-synuclein transgenic model of Lewy body disease is associated with extensive accumulation of c-terminal-truncated α-synuclein,” American Journal of Pathology, vol. 182, no. 3, pp. 940–953, 2013.
Grafstein B., and Forman DS. Intracellular transport in neurons. Physiological Reviews Published 1 October 1980 Vol. 60 no. 4.
Hardy J. Rideout, Kristin E. Larsen, David Sulzer and Leonidas Stefanis, Proteasomal inhibition leads to formation of ubiquitin/a-synuclein-immunoreactive inclusions in PC12 cells. Journal of Neurochemistry, 2001, 78, 899±908
Hunn BH., S. J. Cragg, J. P. Bolam, M. G. Spillantini, and R. Wade-Martins, “Impaired intracellular trafficking defines early Parkinson’s disease,” Trends in Neurosciences, vol. 38, no. 3, pp.178–188, 2015.
Ii K., Ito H., Tanaka K. and Hirano A. (1997) Immunocytochemical co-localization of the proteasome in ubiquitinated structures in neurodegenerative diseases and the elderly. J. Neuropathol. Exp. Neurol. 56, 125-131.
Jakobs S., High resolution imaging of live mitochondria, 2006, Biochimica et Biophysica Acta (BBA) - Molecular Cell Research. 1763, Issues 5–6 Pages 561–575
Kadowaki M, Karim MR. Cytosolic LC3 ratio as a quantitative index of macroautophagy. Methods Enzymol. 2009;452:199–213. [PubMed]
Kisselev AF, Goldberg AL. Monitoring activity and inhibition of 26S proteasomes with fluorogenic peptide substrates. Methods Enzymol. 2005;398:364–378.
Klionsky DJ., Ana Maria Cuervo & Per O. Seglen. Methods for Monitoring Autophagy from Yeast to Human. Autophagy 2007, 3:3, 181-206; Klionsky D.J., Abeliovich H., Agostinis P., Agrawal D.K., Aliev G., Askew D.S., Baba M., Baehrecke E.H., Bahr B.A., Ballabio A., et al Guidelines for the use and interpretation of assays for monitoring autophagy in higher eukaryotes. Autophagy 2008;4:151-175.
Korolchuk VI, Menzies FM, Rubinsztein DC (2010) Mechanisms of cross-talk between the ubiquitin–proteasome and autophagy–lysosome systems. FEBS Lett 584:1393–1398
Kroemer G, Mariño G, Levine B (2010) Autophagy and the integrated stress response. J. Molecular cell 40:280–293.
Kuma A, Hatano M, Matsui M, Yamamoto A, Nakaya H, Yoshimori T, et al. The role of autophagy during the early neonatal starvation period. Nature. 2004;432:1032–1036.
Lee J, Giordano S, Zhang J; Giordano; Zhang (January 2012). "Autophagy, mitochondria and oxidative stress: cross-talk and redox signalling". Biochem. J. 441 (2): 523–40.
Lee FK, Wong AK, Lee YW, Wan OW, Chan HY, Chung KK. The role of ubiquitin linkages on alpha-synuclein induced-toxicity in a Drosophila model of Parkinson's disease. J Neurochem. 2009 Jul;110(1):208-19
McNaught K. S. and Jenner P. (2001) Proteasomal function is impaired in substantia nigra in Parkinson's disease. Neurosci. Lett. 297, 191-194.
Mizushima N. et al., 2008. Autophagy fights disease through cellular self-digestion. Nature. 451(7182):1069-75. Review.
Munafó DB, Colombo MI. Induction of autophagy causes dramatic changes in the subcellular distribution of GFP-Rab24. Traffic. 2002 Jul;3(7):472-82.
Ortega Z. and Lucas J.J. (2014) Ubiquitin–proteasome system involvement in Huntington’s disease Front Mol Neurosci. 2014; 7: 77.
Pool M., Rippstein P., Mcbride H. Kothary R., 2006 Trafficking of Macromolecules and Organelles in Cultured Dystonia musculorum Sensory Neurons Is Normal. J. Comparative Neurology 494:549–558 (2006)
Rajapakshe AR, Podyma-Inoue KA, Terasawa K, Hasegawa K, Namba T, Kumei Y, Yanagishita M, Hara-Yokoyama M. Lysosome-associated membrane proteins (LAMPs) regulate intracellular positioning of mitochondria in MC3T3-E1 cells. Exp Cell Res. 2015 Feb 1;331(1):211-22. doi: 10.1016/j.yexcr.2014.09.014.
Ravikumar B, Sarkar S, Davies JE et al (2010) Regulation of mammalian autophagy in physiology and pathophysiology. Physiol Rev 90:1383–1435. doi:10.1152/physrev.00030.2009
Rothermel BA, Hill JA (2007) Myocyte autophagy in heart disease: friend or foe? Autophagy 3:632–634.
Rideout HJ, Larsen KE, Sulzer D, Stefanis L. 2001.Proteasomal inhibition leads to formation of ubiquitin/a-synuclein-immunoreactive inclusions in PC12 cells. Journal of Neurochemistry. 78, 899-908.
Schildknecht S, Karreman C, Pöltl D, Efrémova L, Kullmann C, Gutbier S, Krug A, Scholz D, Gerding HR, Leist M. Generation of genetically-modified human differentiated cells for toxicological tests and the study of neurodegenerative diseases. ALTEX. 2013;30(4):427-44.
Schwarz TL.Mitochondrial trafficking in neurons. Cold Spring Harb Perspect Biol. 2013 Jun 1;5(6). pii: a011304.
Sheng ZH., Mitochondrial trafficking and anchoring in neurons: new insight and implications. J of Cell Biology, vol. 204. No.7 pp. 1087-1098, 2014.
Spillantini M. G., Schmidt M. L., Lee V. M., Trojanowski J. Q., Jakes R. and Goedert M. (1997) Alpha-synuclein in Lewy bodies.Nature 388, 839-840.
Sulzer D. and Zecca L. (2000) Intraneuronal dopamine-quinonem synthesis: a review. Neurotoxicity Res. 1, 181-195.
Zhu XH, Qiao H, Du F, Xiong Q, Liu X, Zhang X, Ugurbil K, Chen W. Quantitative imaging of energy expenditure in human brain. Neuroimage. 2012;60(4):2107-17)